Pathway: chorismate biosynthesis
Organism: Staphylococcus aureus (strain Mu50 / ATCC 700699)

Class: Metabolic intermediate biosynthesis

Sub-pathway: chorismate from D-erythrose 4-phosphate and phosphoenolpyruvate
Step 2 of 7: 3-dehydroquinate synthase, gene aroB (SAV1465), UniProt P63617, EC 4.2.3.4
  7-phospho-2-dehydro-3-deoxy-D-arabino-heptonate = 3-dehydroquinate + phosphate [RHEA:21968]
  Cofactors: NAD(+), Co(2+), Zn(2+)
  Location: Cytoplasm
  Function: Catalyzes the conversion of 3-deoxy-D-arabino-heptulosonate 7-phosphate (DAHP) to dehydroquinate (DHQ).
  Evidence for the pathway: by sequence model
Step 3 of 7: 3-dehydroquinate dehydratase, gene aroD (SAV0829), UniProt P63586, EC 4.2.1.10
  3-dehydroquinate = 3-dehydroshikimate + H2O [RHEA:21096]
  Function: Involved in the third step of the chorismate pathway, which leads to the biosynthesis of aromatic amino acids. Catalyzes the cis-dehydration of 3-dehydroquinate (DHQ) and introduces the first double bond of the aromatic ring to yield 3-dehydroshikimate.
  Evidence for the pathway: by sequence model
Step 4 of 7: Shikimate dehydrogenase (NADP(+)), gene aroE (SAV1596), UniProt P63593, EC 1.1.1.25
  shikimate + NADP(+) = 3-dehydroshikimate + NADPH + H(+) [RHEA:17737]
  Function: Involved in the biosynthesis of the chorismate, which leads to the biosynthesis of aromatic amino acids. Catalyzes the reversible NADPH linked reduction of 3-dehydroshikimate (DHSA) to yield shikimate (SA).
  Evidence for the pathway: by sequence model
Step 5 of 7: Shikimate kinase, gene aroK (SAV1538), UniProt P63605, EC 2.7.1.71
  shikimate + ATP = 3-phosphoshikimate + ADP + H(+) [RHEA:13121]
  Cofactors: Mg(2+)
  Location: Cytoplasm
  Function: Catalyzes the specific phosphorylation of the 3-hydroxyl group of shikimic acid using ATP as a cosubstrate.
  Evidence for the pathway: by sequence model
Step 6 of 7: 3-phosphoshikimate 1-carboxyvinyltransferase, gene aroA (SAV1464), UniProt P63584, EC 2.5.1.19
  3-phosphoshikimate + phosphoenolpyruvate => 5-O-(1-carboxyvinyl)-3-phosphoshikimate + phosphate [RHEA:21256]
  Location: Cytoplasm
  Function: Catalyzes the transfer of the enolpyruvyl moiety of phosphoenolpyruvate (PEP) to the 5-hydroxyl of shikimate-3-phosphate (S3P) to produce enolpyruvyl shikimate-3-phosphate and inorganic phosphate.
  Evidence for the pathway: by sequence model
Step 7 of 7: Chorismate synthase, gene aroC (SAV1466), UniProt P63613, EC 4.2.3.5
  5-O-(1-carboxyvinyl)-3-phosphoshikimate = chorismate + phosphate [RHEA:21020]
  Cofactors: FMNH2
  Function: Catalyzes the anti-1,4-elimination of the C-3 phosphate and the C-6 proR hydrogen from 5-enolpyruvylshikimate-3-phosphate (EPSP) to yield chorismate, which is the branch point compound that serves as the starting substrate for the three terminal pathways of aromatic amino acid biosynthesis. This reaction introduces a second double bond into the aromatic ring system.
  Evidence for the pathway: by sequence model
